Text mining of the figure suggests these Homo sapiens genes: FBXW7, MTOR, KIT

Caption: A proposed model depicting the involvement of the eNOS/cGMP/PKG pathway in PF activation. In response to NO synthesized by eNOS in oocytes and preGCs, cGMP and PKG are activated and downregulates FBXW7 in preGCs, thus diminishing FBXW7-induced ubiquitination/degradation of mTOR. This process triggers the transduction of KITL/KIT/PI3K/AKT/FOXO3a signaling, links the communication between preGCs and oocytes, and consequently awakens dormant PFs.
Paper: The endothelial nitric oxide synthase/cyclic guanosine monophosphate/protein kinase G pathway activates primordial follicles. Peikun Zhao, et al. Aging (Albany NY). 2021 Jan 15;13(1):1096-1119. PMC7835019, F9
Pathway figure: Proposed model depicting the involvement of the eNOS/cGMP/PKG pathway in PF activation
